Curated chemical-gene interactions, Comparative Toxicogenomics Database
Organism: Xenopus laevis

The compound results in increased activity of protein:
- SLC12A6 (PMID 11443066)

Compound: Ethylmaleimide (MeSH D005033)
